RDX (radixin)
Homo sapiens, PhosphoSitePlus regulatory sites

Protein type: Cytoskeletal; Motility/polarity/chemotaxis
UniProt: P35241

Modified sites with a known effect (1):
- T564 phosphorylation: AGRDKYKtLRQIRQG | domain ERM_C | function: intracellular localization; activity, inhibited; phosphorylation | process: cytoskeletal reorganization | note: pERM in the retraction fibers; inhibits Rho activity, regulates MLC2 phosphorylation | PMID 25799996; 33836044
